SynGO synapse annotation of L1cam
GO-CAM causal activity model. Organism: Mus musculus.
Rationale: The authors have used peroxidase staining (Fig. 1 G-I) and immunogold-labelling (Fig. 1 J-L) in the CA1 stratum radiatum to localize L1 immunoreactivity at presynaptic sites of asymmetric synapses. On immunoblots, the antibody shows two bands of 200 kDa and 80 kDa (Fig. 4). The antibody was originally described in PMID:12697052. 12/02/2021 Dnyanada: The term "integral component..." was chosen based on the association of L1 immunogold particles with the presynaptic membrane as well as on its transmembrane topology (as described in UniProt: L1CAM_MOUSE). The paper uses Western blot to characterize the anti-L1 antibody, the ~200kD band is indicative of L1CAM and the ~80kD band can be attributed to enzymatic cleavage. Similar immunoblot results are seen in PMID:12697052 for mouse neuropil and cells transfected with L1CAM. The mock-transfected cells do not show the ~200kD and ~80kD band indicating specificity.. Experimental description: "Production of NP-/- mice was described by Hirata et al. (Hirata et al., 2001)." p.1348
Gene products: L1cam

Annotated activities:
1. activity of L1cam [electron microscopy, immunodetection assay: PMID 16537644]
   occurs in: presynaptic membrane (part of glutamatergic synapse (part of hippocampal formation)) [PMID 16537644]
2. activity of L1cam [electron microscopy, immunodetection assay: PMID 16537644]
   occurs in: presynaptic membrane (part of Schaffer collateral - CA1 synapse) [PMID 16537644]